Text mining of the figure suggests these Homo sapiens genes: EBF1, EBF2, BAK1, BIN2, NPR1

Caption: KEGG enrichment analysis (DAVID) of the genes downregulated upon PAC treatment (fold change < −2 and FDR < 0.05) The model depicts the signaling pathway of multiple plant hormones. The red stars indicate downregulated genes upon PAC treatment of C. limon seeds.
Paper: Induction of desiccation tolerance in desiccation sensitive Citrus limon seeds. Alexandre Marques, et al. J Integr Plant Biol. 2019 May;61(5):624-638. PMC6593971, F3
Pathway figure: KEGG enrichment analysis (DAVID) of the genes downregulated upon PAC treatment (fold change < −2 and FDR < 0.05) The model depicts the signaling pathway of multiple plant hormones
